Reaction: S-Adenosyl-L-methionine + 2-Hydroxyestrone <-> S-Adenosyl-L-homocysteine + 2-Methoxyestrone (SABIO-RK)
Pathways: Steroid hormone biosynthesis
KEGG Reaction: R04762